WAS protein family, member 3
KEGG ortholog K06083
Symbol: WASF3

[Pathways]
- Adherens junction (map04520)
- Fc gamma R-mediated phagocytosis (map04666)
- Pathogenic Escherichia coli infection (map05130)
- Salmonella infection (map05132)
- Choline metabolism in cancer (map05231)

[Functional classification]
- KEGG Orthology (KO) > Brite Hierarchies > Protein families: signaling and cellular processes > Cytoskeleton proteins
- Cytoskeleton proteins > Eukaryotic cytoskeleton proteins > Actin filaments / Microfilaments > Actin-binding proteins > WASP / WAVE

[Genes in model organisms]
- Homo sapiens (human): WASF3
- Mus musculus (house mouse): Wasf3
- Drosophila melanogaster (fruit fly): SCAR
- Caenorhabditis elegans (nematode): wve-1
- Rattus norvegicus (rat): Wasf3
- Danio rerio (zebrafish): zgc:109889, si:ch73-362m14.4, wasf3a, wasf3b

[References]
- Sossey-Alaoui K et al. c-Abl-mediated phosphorylation of WAVE3 is required for lamellipodia formation and cell migration. J Biol Chem 282:26257-65 (2007) doi:10.1074/jbc.M701484200
